glycerophosphoethanolamine
Mus musculus, Comparative Toxicogenomics Database, MeSH C002449

Effects on cell and tissue processes:
- [furan affects xenobiotic metabolic process] which results in decreased abundance of glycerophosphoethanolamine, in Liver (PMID 32251705)
- rhodioloside inhibits the reaction [[furan affects xenobiotic metabolic process] which results in decreased abundance of glycerophosphoethanolamine], in Liver (PMID 32251705)
